Ortholog: Asfivirus mRNA-decapping protein g5R
KEGG ortholog K26430
Symbol: D250R
EC: 3.1.3.-, 3.6.1.52

## Functional classification
* KEGG Orthology (KO) > Brite Hierarchies > Viral protein families > Viral proteins
* Enzymes > 3. Hydrolases > 3.6  Acting on acid anhydrides > 3.6.1  In phosphorus-containing anhydrides > 3.6.1.52  diphosphoinositol-polyphosphate diphosphatase
* Viral proteins > dsDNA viruses > Asfivirus

## Cross-references
* GO: 0008486

## References
* Pena L et al. African swine fever virus guanylyltransferase. Virology 193:319-28 (1993) PMID:8382399
* Cartwright JL et al. The g5R (D250) gene of African swine fever virus encodes a Nudix hydrolase that preferentially degrades diphosphoinositol polyphosphates. J Virol 76:1415-21 (2002) doi:10.1128/jvi.76.3.1415-1421.2002
